alpha-L-fucose (Homo sapiens): relations recorded in HumanCyc
These relations were computed from reaction records, so a cited paper may support only one of the underlying steps.

alpha-L-fucose is used to produce beta-L-fucose [PMID 12753898].